Possible Homo sapiens genes, matched automatically to the figure's text: HELT, HES1, GATD3, LMAN1L, KCNH2, CUZD1, HMGB1, HMGB1P5, IDI1, FDFT1, MSMO1, ERG, SC5D, KCNH7, KCNH6

Caption: Expression patterns of homologous genes in the sterol biosynthesis pathway in Colletotrichum fructicola isolate Gwha‐1 after exposure to fungicide difenoconazole. Genes were homologous with that in S. cervisiae.
Paper: Reproduction response of Colletotrichum fungi under the fungicide stress reveals new aspects of chemical control of fungal diseases. Yong‐chao Han, et al. Microb Biotechnol. 2022 Feb;15(2):431-441. PMC8867994, F2
Pathway figure: Reproduction response of Colletotrichum fungi under the fungicide stress reveals new aspects of chemical control of fungal diseases
